gadolinium chloride
Homo sapiens, Comparative Toxicogenomics Database, MeSH C038958

Gadolinium chloride results in increased expression of mRNA:
- IFNG, IL13, IL6, VEGFA (PMID 19404939)
- TNFRSF11B (PMID 21605080)

Gadolinium chloride affects the expression of protein:
- IFNG, IL4 (PMID 19404939)

Gadolinium chloride affects the expression of mRNA:
- IL4, TGFB1 (PMID 19404939)

Gadolinium chloride results in decreased phosphorylation of protein:
- MAPK1, MAPK3 (PMID 21605080)

Gadolinium chloride results in increased expression of protein:
- TGFB1, VEGFA (PMID 19404939)

Gadolinium chloride results in increased expression of:
- CCNE1 (PMID 19184457)

Gadolinium chloride results in increased activity of:
- PTK2 (PMID 19184457)

Gadolinium chloride results in increased phosphorylation of protein:
- RB1 (PMID 19184457)

Gadolinium chloride results in decreased expression of mRNA:
- TNFSF11 (PMID 21605080)

Interactions in context:
- [gadolinium chloride results in increased abundance of Gadolinium] which results in increased expression of ACACA mRNA (PMID 34878122)
- [gadolinium chloride results in increased abundance of Gadolinium] which results in decreased expression of BCL2 protein (PMID 34878122)
- [gadolinium chloride results in increased abundance of Gadolinium] which results in increased expression of BMAL1 protein (PMID 34878122)
- [gadolinium chloride results in increased abundance of Gadolinium] which results in increased expression of CASP3 mRNA (PMID 34878122)
- [gadolinium chloride results in increased abundance of Gadolinium] which results in increased expression of CPT1A mRNA (PMID 34878122)
- [gadolinium chloride results in increased abundance of Gadolinium] which results in increased expression of HIF1A mRNA (PMID 34878122)
- [gadolinium chloride results in increased abundance of Gadolinium] which results in increased expression of IL1B mRNA (PMID 34878122)
- [gadolinium chloride results in increased abundance of Gadolinium] which results in increased expression of IL6 mRNA (PMID 34878122)
- Pertussis Toxin inhibits the reaction [gadolinium chloride results in decreased phosphorylation of MAPK1 protein] (PMID 21605080)
- Pertussis Toxin inhibits the reaction [gadolinium chloride results in decreased phosphorylation of MAPK3 protein] (PMID 21605080)
- [gadolinium chloride results in increased abundance of Gadolinium] which results in increased expression of NFE2L2 mRNA (PMID 34878122)
- [gadolinium chloride results in increased abundance of Gadolinium] which results in increased expression of NFKB1 mRNA (PMID 34878122)
- [gadolinium chloride results in increased abundance of Gadolinium] which results in increased expression of RELA protein (PMID 34878122)
- [gadolinium chloride results in increased abundance of Gadolinium] which results in increased expression of SPP1 mRNA (PMID 34878122)
- [gadolinium chloride results in increased abundance of Gadolinium] which results in increased expression of SQSTM1 mRNA (PMID 34878122)
- [gadolinium chloride results in increased abundance of Gadolinium] which results in increased expression of TGFB1 mRNA (PMID 34878122)

Effects on cell and tissue processes:
- [gadolinium chloride results in increased abundance of Gadolinium] which affects cell redox homeostasis, in Kidney Tubules, Proximal, Cell Line (PMID 34878122)
- Adenosine Triphosphate inhibits the reaction [gadolinium chloride results in decreased chloride transmembrane transport], in Nasopharynx, Cell Line, Tumor (PMID 21792908)
- gadolinium chloride results in decreased chloride transmembrane transport, in Nasopharynx, Cell Line, Tumor (PMID 21792908)
- [gadolinium chloride results in increased abundance of Gadolinium] which affects glutathione metabolic process, in Kidney Tubules, Proximal, Cell Line (PMID 34878122)
- [gadolinium chloride results in increased abundance of Gadolinium] which results in increased lipid droplet formation, in Kidney Tubules, Proximal, Cell Line (PMID 34878122)
- [gadolinium chloride results in increased abundance of Gadolinium] which results in increased mitochondrial depolarization, in Kidney Tubules, Proximal, Cell Line, Mitochondria, Mitochondrial Membranes (PMID 34878122)
- [gadolinium chloride results in increased abundance of Gadolinium] which results in increased positive regulation of apoptotic process, in Kidney Tubules, Proximal, Cell Line (PMID 34878122)
- [gadolinium chloride results in increased abundance of Gadolinium] which results in increased positive regulation of autophagosome assembly, in Kidney Tubules, Proximal, Cell Line, Autophagosomes (PMID 34878122)
- [gadolinium chloride results in increased abundance of Gadolinium] which results in increased positive regulation of cell death, in Kidney Tubules, Proximal, Cell Line (PMID 34878122)
- [gadolinium chloride results in increased abundance of Gadolinium] which results in increased positive regulation of necrotic cell death, in Kidney Tubules, Proximal, Cell Line (PMID 34878122)
- [gadolinium chloride results in increased abundance of Gadolinium] which affects regulation of lipid metabolic process, in Kidney Tubules, Proximal, Cell Line (PMID 34878122)
